ModelSEED model template for mycobacteria. Each reaction is followed by the functional roles that bring it into a model.

NADP + 2-trans,6-trans-Farnesol <=> NADPH + H+ + 2-trans,6-trans-Farnesal (rxn02337; conditional)
  requires: farnesol dehydrogenase (EC 1.1.1.216)
H2O + Farnesyldiphosphate <=> PPi + Farnesol (rxn11530; conditional)
NADPH + O2 + H+ + Methyl farnesoate <=> H2O + NADP + Juvenile hormone III (rxn11534; conditional)
H2O + Juvenile hormone III <=> H+ + Methanol + Juvenile hormone III acid (rxn11535; conditional)
  requires: juvenile-hormone esterase (EC 3.1.1.59)
S-Adenosyl-L-methionine + Juvenile hormone III acid <=> S-Adenosyl-homocysteine + Juvenile hormone III (rxn11537; conditional)
H2O + Juvenile hormone III <=> (10S)-Juvenile hormone III diol (rxn11539; gapfilling)
H2O + (10S)-Juvenile hormone III diol <=> H+ + Methanol + (10S)-Juvenile hormone III acid diol (rxn11536; conditional)
  requires: juvenile-hormone esterase (EC 3.1.1.59)
H2O + Juvenile hormone III acid <=> (10S)-Juvenile hormone III acid diol (rxn11538; gapfilling)
ATP + (10S)-Juvenile hormone III diol <=> ADP + H+ + (10S)-Juvenile hormone III diol phosphate (rxn11540; gapfilling)

The pathway above is Insect hormone biosynthesis.